UBP11 (SGD:S000001806)
Organism: Saccharomyces cerevisiae S288C
Type: Gene Ontology causal activity model

Annotated activities:
- UBP11 has cysteine-type deubiquitinase activity [direct assay: PMID 10527495]
- UBP11 has no recorded biological process [no data found: GO_REF:0000015]
- UBP11 has zinc ion binding [automatically integrated combinatorial: PMID 30358795]
Other statements:
- UBP11 has no recorded location [no data found: GO_REF:0000015]